chrna7a (ZFIN:ZDB-GENE-040108-3)
GO-CAM causal activity model. Organism: Danio rerio.

Annotated activities:
- chrna7a acts causally upstream of or within response to nicotine [direct assay: PMID 24862365]
Other statements:
- chrna7a (contributes to acetylcholine receptor activity) [direct assay: PMID 22580045]
- chrna7a (part of acetylcholine-gated channel complex) [direct assay: PMID 22580045]